# (Araf)17 (Man)10 (acyl)2 (Ino-P)1
KEGG glycan G13117

[Properties]
- Composition: (Araf)17 (Man)10 (acyl)2 (Ino-P)1

[Pathways]
- Lipoarabinomannan (LAM) biosynthesis (map00571)
- Metabolic pathways (map01100)

[References]
- Nigou J et al. Lipoarabinomannans: from structure to biosynthesis. Biochimie 85:153-66 (2003) PMID:12765785
